Organism: Pseudomonas aeruginosa PAO1
Location: Cell inner membrane; Single-pass membrane protein
General function: Involved in heme binding
Specific function: Mediates electron flow from quinones to the napAB complex

## Reactions
Nitrite + Acceptor + Water <=> Nitrate + Reduced acceptor

## Metabolites
Hydrogen ion; Menaquinol 8; Nitrate; Nitrite; Ubiquinol-8; Ubiquinone-8; Water

## Gene Ontology
Component: cell part; integral to membrane; intrinsic to membrane; membrane part
Function: binding; cation binding; heme binding; ion binding; iron ion binding; metal ion binding; transition metal ion binding

Protein: Cytochrome c-type protein napC (napC, PA1172)